Enzyme: Transferred to 1.13.11.3
EC 1.99.2.3
Class: Oxidoreductases > Other enzymes using O2 as oxidant (deleted subclass) > Oxygenases (now covered by EC 1.13)

[Comment]
Transferred entry: Now EC 1.13.11.3, protocatechuate 3,4-dioxygenase

[History]
EC 1.99.2.3 created 1961, deleted 1965
